Regulator: NPFFR2
Type: protein
Organism: Homo sapiens
Identifier: Q9Y5X5
Protein name: Neuropeptide FF receptor 2

Targets:
1. NPFFR2 up-regulates Cell_invasion (phenotype) (indirect). PMID 36497331
2. NPFFR2 up-regulates Cell_migration (phenotype) (indirect). PMID 36497331
3. NPFFR2 up-regulates the activity of GNAI1 by binding. PMID 31160049, PMID 35302493
4. NPFFR2 up-regulates the activity of GNAI2 by binding. PMID 35302493
5. NPFFR2 up-regulates the activity of GNAI3 by binding. PMID 31160049
6. NPFFR2 up-regulates the activity of GNAO1 by binding. PMID 35302493, PMID 31160049
7. NPFFR2 up-regulates the activity of GNAZ by binding. PMID 31160049, PMID 35302493